A drug

Properties:
  Formula: C19H26N4O4
  Exact mass: 374.1954
  Mol weight: 374.43

Efficacy:
  Antithrombotic, Factor XIa inhibitor

Targets:
  F11a

Pathways of the targets:
  Complement and coagulation cascades (hsa04610)

The drug described above: Frunexian (USAN)
KEGG drug D12563

Classification:
  Target-based classification of drugs > Peptidases and inhibitors > Serine peptidases > Chymotrypsin family > F11a

Comment:
  Prevention of thromboembolism without causing bleeding; inhibitor of coagulation factor XIa
  Chemical structure group: DG03261

Cross-references:
  CAS: 1803270-60-1
  PubChem: 497620976
